(9Z)-octadecenoate + glycine = N-(9Z-octadecenoyl)glycine + H2O
Rhea reaction RHEA:51316

Left side:
- (9Z)-octadecenoate [oleate]: CHEBI:30823; formula C18H33O2, charge -1; SMILES CCCCCCCC/C=C\CCCCCCCC(=O)[O-]
- glycine [glycine zwitterion]: CHEBI:57305; formula C2H5NO2, charge 0; SMILES [NH3+]CC(=O)[O-]
Right side:
- N-(9Z-octadecenoyl)glycine [N-oleoylglycinate]: CHEBI:133992; formula C20H36NO3, charge -1; SMILES CCCCCCCC/C=C\CCCCCCCC(=O)NCC(=O)[O-]
- H2O [water]: CHEBI:15377; formula H2O, charge 0; SMILES O
Reaction SMILES (left to right): CCCCCCCC/C=C\CCCCCCCC(=O)[O-].[NH3+]CC(=O)[O-]>>CCCCCCCC/C=C\CCCCCCCC(=O)NCC(=O)[O-].[H]O[H]
Status: approved, chemically balanced.
Gene Ontology function: GO:0004046 aminoacylase activity
Specific form of: an N-(fatty acyl)-glycine + H2O = a fatty acid + glycine (RHEA:49796)

Enzymes curated in Swiss-Prot (12 proteins, 9 organisms):
- Mus musculus (Mouse): Faah, Fatty-acid amide hydrolase 1 (O08914; physiological direction right-to-left; experimental; PMID:32271712); Pm20d1, N-fatty-acyl-amino acid synthase/hydrolase PM20D1 (Q8C165; physiological direction right-to-left; experimental; PMID:27374330, PMID:32271712)
- Bos taurus (Bovine): PM20D1, N-fatty-acyl-amino acid synthase/hydrolase PM20D1 (Q2T9M7; physiological direction right-to-left; by similarity)
- Caenorhabditis elegans: faah-1, Fatty acid amide hydrolase 1 (Q17449; physiological direction right-to-left; by similarity)
- Danio rerio (Zebrafish) (Brachydanio rerio): pm20d1.2, N-fatty-acyl-amino acid synthase/hydrolase PM20D1.2 (Q08BB2; physiological direction right-to-left; by similarity); pm20d1.1, N-fatty-acyl-amino acid synthase/hydrolase PM20D1.1 (Q32LT9; physiological direction right-to-left; by similarity)
- Gallus gallus (Chicken): PM20D1, N-fatty-acyl-amino acid synthase/hydrolase PM20D1 (Q5ZL18; physiological direction right-to-left; by similarity)
- Homo sapiens (Human): FAAH, Fatty-acid amide hydrolase 1 (O00519; physiological direction right-to-left; by similarity); PM20D1, N-fatty-acyl-amino acid synthase/hydrolase PM20D1 (Q6GTS8; physiological direction right-to-left; by similarity)
- Rattus norvegicus (Rat): Faah, Fatty-acid amide hydrolase 1 (P97612; physiological direction right-to-left; by similarity)
- Sus scrofa (Pig): FAAH, Fatty-acid amide hydrolase 1 (Q9TUI8; physiological direction right-to-left; by similarity)
- Xenopus tropicalis (Western clawed frog) (Silurana tropicalis): pm20d1, N-fatty-acyl-amino acid synthase/hydrolase PM20D1 (Q08BT9; physiological direction right-to-left; by similarity)

Literature: PMID:32271712, PMID:27374330
